anthrax edema toxin adenylate cyclase
KEGG ortholog K11029
Symbol: cyaA
EC: 4.6.1.1

Reactions catalysed
* ATP <=> 3',5'-Cyclic AMP + Diphosphate (R00089)
* GTP <=> 3',5'-Cyclic GMP + Diphosphate (R00434)

Pathways
* Purine metabolism (map00230)
* Metabolic pathways (map01100)

Modules
* Bacillus anthracis pathogenicity signature, anthrax toxin (M00859)

Functional classification
* KEGG Orthology (KO) > Brite Hierarchies > Protein families: signaling and cellular processes > Bacterial toxins
* Enzymes > 4. Lyases > 4.6  Phosphorus-oxygen lyases > 4.6.1  Phosphorus-oxygen lyases (only sub-subclass identified to date) > 4.6.1.1  adenylate cyclase
* Bacterial toxins > Type III toxins: Intracellular toxins > Adenylate cyclase > Anthrax edema toxin

Cross-references
* GO: 0008294

References
* Turk BE. Manipulation of host signalling pathways by anthrax toxins. Biochem J 402:405-17 (2007) doi:10.1042/BJ20061891
